Relations of Homo sapiens GPR176-DT in Comparative Toxicogenomics Database, through Pathway Commons

GPR176-DT is affected by S-(1,2-dichlorovinyl)-L-cysteine [PMID 35811015].